# squalene-hopene/tetraprenyl-beta-curcumene cyclase
KEGG ortholog K06045
Symbol: shc
EC: 5.4.99.17, 4.2.1.129

Reactions catalysed
* Squalene <=> Diploptene (R07322)
* Squalene + H2O <=> Diplopterol (R07323)

Pathways
* Sesquiterpenoid and triterpenoid biosynthesis (map00909)
* Biosynthesis of secondary metabolites (map01110)

Functional classification
* Enzymes > 4. Lyases > 4.2  Carbon-oxygen lyases > 4.2.1  Hydro-lyases > 4.2.1.129  squalene---hopanol cyclase
* Enzymes > 5. Isomerases > 5.4  Intramolecular transferases > 5.4.99  Transferring other groups > 5.4.99.17  squalene---hopene cyclase

Genes in model organisms
* Synechocystis sp. PCC 6803: shc

Cross-references
* COG: COG1657
* GO: 0051007

References
* Sato T et al. Sesquarterpenes (C35 terpenes) biosynthesized via the cyclization of a linear C35 isoprenoid by a tetraprenyl-beta-curcumene synthase and a tetraprenyl-beta-curcumene cyclase: identification of a new terpene cyclase. J Am Chem Soc 133:9734-7 (2011) doi:10.1021/ja203779h
* Sato T et al. Bifunctional triterpene/sesquarterpene cyclase: tetraprenyl-beta-curcumene cyclase is also squalene cyclase in Bacillus megaterium. J Am Chem Soc 133:17540-3 (2011) doi:10.1021/ja2060319
